microRNA: mmu-miR-9-3p
Species: Mus musculus
Database: miRTarBase
Content: experimentally tested microRNA to target interactions; genes are those of the organism named

Repressed targets with strong evidence (1):
- Scn2b (sodium channel, voltage-gated, type II, beta): Luciferase reporter assay; PMID 26259688
